RECON1: Transport, Extracellular (part 3 of 3)
Organism: Homo sapiens
511 reactions and 194 genes.

- Hexadecenoate (n-C16:1) [extracellular space] ⇌ Hexadecenoate (n-C16:1) [cytosol]. Hexadecenoate  n C161  transport in via uniport, no gene assigned.
- 4,17 dihydroxy estradiol [cytosol] ⇌ 4,17 dihydroxy estradiol [extracellular space]. Hydroxylated estrogen derivative transport, no gene assigned.
- Heparan sulfate proteoglycan [golgi apparatus] → Heparan sulfate proteoglycan [extracellular space]. Heparan sulfate transport, golgi to extracellular, no gene assigned.
- Hydroxylated taxol [extracellular space] ⇌ Hydroxylated taxol [cytosol]. Xenobiotic transport, no gene assigned.
- Limnen c [extracellular space] ⇌ Limnen c [cytosol]. Xenobiotic transport, no gene assigned.
- ATP [cytosol] + H2O [cytosol] + Lipoate [extracellular space] + 2 Sodium [extracellular space] → ADP [cytosol] + H+ [cytosol] + Lipoate [cytosol] + 2 Sodium [cytosol] + Phosphate [cytosol]. Lipoate transport via sodium symport, encoded by SLC5A6.
- Hypoxanthine [extracellular space] ⇌ Hypoxanthine [cytosol]. Hypoxanthine transport, encoded by SLC29A2.
- Linoelaidic acid (all trans C18:2) [extracellular space] ⇌ Linoelaidic acid (all trans C18:2) [cytosol]. Fatty acid transport via diffusion, no gene assigned.
- Linoleic acid (all cis C18:2) n-6 [extracellular space] ⇌ Linoleic acid (all cis C18:2) n-6 [cytosol]. Linoleic acid (n-C18:2) transport in via diffusion, no gene assigned.
- Alpha-Linolenic acid, C18:3, n-3 [extracellular space] ⇌ Alpha-Linolenic acid, C18:3, n-3 [cytosol]. Fatty acid transport via diffusion, no gene assigned.
- Gamma-linolenic acid [extracellular space] ⇌ Gamma-linolenic acid [cytosol]. Fatty acid transport via diffusion, no gene assigned.
- L-Isoleucine [extracellular space] + Sodium [extracellular space] → L-Isoleucine [cytosol] + Sodium [cytosol]. L-isoleucine transport in via sodium symport, encoded by SLC6A14.
- L-Isoleucine [extracellular space] ⇌ L-Isoleucine [cytosol]. L-isoleucine transport via diffusion (extracellular to cytosol), encoded by SLC43A1 or SLC43A2.
- Keratan sulfate II (core 2-linked) [golgi apparatus] → Keratan sulfate II (core 2-linked) [extracellular space]. Keratan sulfate II (core2) transport, golgi to extracellular, no gene assigned.
- H+ [extracellular space] + Myo-Inositol [extracellular space] ⇌ H+ [cytosol] + Myo-Inositol [cytosol]. Inositol transport in via proton symport, encoded by SLC2A13.
- Myo-Inositol [extracellular space] + Sodium [extracellular space] ⇌ Myo-Inositol [cytosol] + Sodium [cytosol]. Inositol transport via sodium symport, encoded by SLC5A3.
- Myo-Inositol [extracellular space] + 2 Sodium [extracellular space] ⇌ Myo-Inositol [cytosol] + 2 Sodium [cytosol]. Inositol transport via sodium symport, encoded by SLC5A11.
- Inosine [extracellular space] ⇌ Inosine [cytosol]. Inosine transport (diffusion), encoded by SLC29A2 or SLC29A1.
- Inosine [extracellular space] + Sodium [extracellular space] → Inosine [cytosol] + Sodium [cytosol]. Inosine transport in via sodium symport, encoded by SLC28A3 or SLC28A2.
- Inosine [extracellular space] + 2 Sodium [extracellular space] → Inosine [cytosol] + 2 Sodium [cytosol]. Inosine transport in via sodium (1:2) symport, encoded by SLC28A3.
- Keratan sulfate II (core 4-linked) [golgi apparatus] → Keratan sulfate II (core 4-linked) [extracellular space]. Keratan sulfate II (core4) transport, golgi to extracellular, no gene assigned.
- Keratan sulfate I [golgi apparatus] → Keratan sulfate I [extracellular space]. Keratan sulfate I transport, golgi to extracellular, no gene assigned.
- 2 ATP [cytosol] + 2 H2O [cytosol] + 3 Metanephrine [cytosol] → 2 ADP [cytosol] + 2 H+ [cytosol] + 3 Metanephrine [extracellular space] + 2 Phosphate [cytosol]. Metanephrine secretion via secretory vesicle (ATP driven), no gene assigned.
- 3-mercaptolactate-cysteine disulfide [cytosol] → 3-mercaptolactate-cysteine disulfide [extracellular space]. 3-mercaptolactate-cysteine disulfide transport, extracellular, no gene assigned.
- L-Methionine [extracellular space] + Sodium [extracellular space] → L-Methionine [cytosol] + Sodium [cytosol]. L-methionine transport in via sodium symport, encoded by SLC38A1 or SLC38A2 or SLC6A14 or SLC22A5.
- L-Methionine [extracellular space] ⇌ L-Methionine [cytosol]. L-methionine transport via diffusion (extracellular to cytosol), encoded by SLC43A1 or SLC43A2.
- Maltose [extracellular space] ⇌ Maltose [cytosol]. Maltose transport (uniport), encoded by SLC2A3.
- D-Mannose [extracellular space] ⇌ D-Mannose [cytosol]. Mannose transport (uniport), encoded by SLC2A3 or SLC2A1 or SLC2A2.
- D-Mannose [extracellular space] + Sodium [extracellular space] ⇌ D-Mannose [cytosol] + Sodium [cytosol]. D-mannose transport via sodium cotransport, encoded by SLC5A9.
- Methanol [extracellular space] ⇌ Methanol [cytosol]. Methanol diffusion, no gene assigned.
- Lactose [golgi apparatus] → Lactose [extracellular space]. Lactose transport from Golgi to extracellular (via vesicle), no gene assigned.
- Methylglyoxal [cytosol] → Methylglyoxal [extracellular space]. Methylglyoxal transport (cytosol to extracellular), no gene assigned.
- N-Acetyl-beta-D-glucosaminyl-1,2-alpha-D-mannosyl-1,3-(N-acetyl-beta-D-glucosaminyl-1,2-alpha-D-mannosyl-1,6)-(N-acetyl-beta-D-glucosaminyl-1,4)-beta-D-mannosyl-1,4-N-acetyl-beta-D-glucosaminyl-R [golgi apparatus] → N-Acetyl-beta-D-glucosaminyl-1,2-alpha-D-mannosyl-1,3-(N-acetyl-beta-D-glucosaminyl-1,2-alpha-D-mannosyl-1,6)-(N-acetyl-beta-D-glucosaminyl-1,4)-beta-D-mannosyl-1,4-N-acetyl-beta-D-glucosaminyl-R [extracellular space]. N2m2nmasn transport, Golgi to extracellular, no gene assigned.
- Nicotinate [extracellular space] → Nicotinate [cytosol]. Nicotinic acid transport, no gene assigned.
- Sodium [extracellular space] ⇌ Sodium [cytosol]. Sodium transport (uniport), encoded by SLC5A1 or SLC5A3 or SLC5A5.
- H+ [extracellular space] + Sodium [cytosol] ⇌ H+ [cytosol] + Sodium [extracellular space]. Sodium proton antiporter  HNA is 11, encoded by SLC9A2 or SLC9A3 or SLC9A4 or SLC9A5 or SLC9A1.
- Sodium [cytosol] + Ammonium [extracellular space] ⇌ Sodium [extracellular space] + Ammonium [cytosol]. Sodium/ammonium proton antiporter, encoded by SLC9A3 or SLC9A2 or SLC9A1.
- H+ [extracellular space] + Ammonium [cytosol] ⇌ H+ [cytosol] + Ammonium [extracellular space]. Ammonia transport via proton antiport, encoded by RHAG or RHBG.
- Nicotinamide [extracellular space] → Nicotinamide [cytosol]. Nicotinamide acid uptake, no gene assigned.
- Nifedipine c [extracellular space] ⇌ Nifedipine c [cytosol]. Xenobiotic transport, no gene assigned.
- Nitric oxide [extracellular space] ⇌ Nitric oxide [cytosol]. NO transport (diffusion), no gene assigned.
- Naphthalene [extracellular space] ⇌ Naphthalene [cytosol]. Xenobiotic transport, no gene assigned.
- Sulfate derivative of norepinephrine [cytosol] → Sulfate derivative of norepinephrine [extracellular space]. Norepinephrine sulfate transport (diffusion), no gene assigned.
- Tetradecanoate (n-C14:0) [extracellular space] → Tetradecanoate (n-C14:0) [cytosol]. Fatty acid transport, no gene assigned.
- Superoxide anion [cytosol] ⇌ Superoxide anion [extracellular space]. Superoxide anion transport via diffusion (extracellular), no gene assigned.
- O2 [extracellular space] ⇌ O2 [cytosol]. O2 transport  diffusion, no gene assigned.
- 9-O-Acetylated GD3 (homo sapiens) [cytosol] ⇌ 9-O-Acetylated GD3 (homo sapiens) [extracellular space]. Oagd3 hs transport, no gene assigned.
- 9-O-Acetylated GT3 (homo sapiens) [cytosol] ⇌ 9-O-Acetylated GT3 (homo sapiens) [extracellular space]. Oagt3 hs transport, no gene assigned.
- Octanoate (n-C8:0) [extracellular space] ⇌ Octanoate (n-C8:0) [cytosol]. Octanoate transport via diffusion, no gene assigned.
- ATP [cytosol] + H2O [cytosol] + Phosphatidylcholine (homo sapiens) [cytosol] ⇌ ADP [cytosol] + H+ [cytosol] + Phosphatidylcholine (homo sapiens) [extracellular space] + Phosphate [cytosol]. Phosphatidylcholine transporter, encoded by ABCB4 or ABCB4 or ABCB4.
- Omeprazole c [extracellular space] ⇌ Omeprazole c [cytosol]. Xenobiotic transport, no gene assigned.
- Naphthalene epoxide [extracellular space] ⇌ Naphthalene epoxide [cytosol]. Xenobiotic transport, no gene assigned.
- Ornithine [extracellular space] → Ornithine [cytosol]. Ornithine transport via diffusion, encoded by SLC7A1 or SLC7A2 or SLC7A3.
- ATP [cytosol] + H2O [cytosol] + Phosphatidylethanolamine (homo sapiens) [extracellular space] → ADP [cytosol] + H+ [cytosol] + Phosphatidylethanolamine (homo sapiens) [cytosol] + Phosphate [cytosol]. Phosphatidylethanolamine flippase, encoded by ATP10A or ATP8A1.
- Perillyl alcohol [extracellular space] ⇌ Perillyl alcohol [cytosol]. Xenobiotic transport, no gene assigned.
- Alpha-N-Phenylacetyl-L-glutamine [cytosol] ⇌ Alpha-N-Phenylacetyl-L-glutamine [extracellular space]. PHEACGLN extracellular transport via diffusion, no gene assigned.
- Protoheme [extracellular space] → Protoheme [cytosol]. Heme transport, encoded by SLC46A1.
- Sodium [extracellular space] + L-Phenylalanine [extracellular space] → Sodium [cytosol] + L-Phenylalanine [cytosol]. L-phenylalanine transport in via sodium symport, encoded by SLC7A3 or SLC38A4 or SLC6A14 or SLC7A1 or SLC38A1 or SLC7A2 or SLC38A2.
- L-Phenylalanine [extracellular space] ⇌ L-Phenylalanine [cytosol]. L-phenylalanine transport via diffusion (extracellular to cytosol), encoded by SLC43A2 or SLC16A10.
- ATP [cytosol] + H2O [cytosol] + Phylloquinone [extracellular space] → ADP [cytosol] + H+ [cytosol] + Phylloquinone [cytosol] + Phosphate [cytosol]. Phylloquinone transport, no gene assigned.
- Phytanic acid [extracellular space] ⇌ Phytanic acid [cytosol]. Fatty acid transport via diffusion, no gene assigned.
- 3 Sodium [extracellular space] + Phosphate [extracellular space] ⇌ 3 Sodium [cytosol] + Phosphate [cytosol]. Phosphate transport in/out via three Na+ symporter, encoded by SLC34A2 or SLC34A1.
- 3 Sodium [extracellular space] + Phosphate [extracellular space] → 3 Sodium [cytosol] + Phosphate [cytosol]. Phosphate transport in/out via three Na+ symporter, encoded by SLC17A1 or SLC17A3 or SLC17A4 or SLC17A2.
- 1.5 Sodium [extracellular space] + Phosphate [extracellular space] ⇌ 1.5 Sodium [cytosol] + Phosphate [cytosol]. Phosphate transport in/out via Na+ symporter, encoded by SLC20A2 or SLC20A1.
- 2 Sodium [extracellular space] + Phosphate [extracellular space] ⇌ 2 Sodium [cytosol] + Phosphate [cytosol]. Phosphate transport in/out via two Na+ symporter, encoded by SLC34A3.
- H+ [extracellular space] + D-Proline [extracellular space] ⇌ H+ [cytosol] + D-Proline [cytosol]. D-proline reversible transport via proton symport, encoded by SLC36A1.
- ATP [cytosol] + H2O [cytosol] + 2 Sodium [extracellular space] + (R)-Pantothenate [extracellular space] → ADP [cytosol] + H+ [cytosol] + 2 Sodium [cytosol] + Phosphate [cytosol] + (R)-Pantothenate [cytosol]. Pantothenate sodium symporter  II, encoded by SLC5A6.
- Prostaglandin F2alpha [extracellular space] ⇌ Prostaglandin F2alpha [cytosol]. Prostaglandin uniport, encoded by SLC22A2 or SLC22A1 or SLC22A2.
- H+ [extracellular space] + L-Proline [extracellular space] ⇌ H+ [cytosol] + L-Proline [cytosol]. L proline reversible transport via proton symport, encoded by SLC36A1.
- 2 Sodium [extracellular space] + L-Proline [extracellular space] ⇌ 2 Sodium [cytosol] + L-Proline [cytosol]. PROt4 LPAREN 2 RPAREN r, encoded by SLC6A7.
- Propionate (n-C3:0) [extracellular space] → Propionate (n-C3:0) [cytosol]. Propionate transport, diffusion, no gene assigned.
- Sodium [extracellular space] + L-Proline [extracellular space] → Sodium [cytosol] + L-Proline [cytosol]. Na+/Proline-L symporter, encoded by SLC38A1 or SLC38A2 or SLC38A4.
- ATP [cytosol] + H2O [cytosol] + Phosphatidylserine (homo sapiens) [extracellular space] → ADP [cytosol] + H+ [cytosol] + Phosphate [cytosol] + Phosphatidylserine (homo sapiens) [cytosol]. Phosphatidylserine flippase, encoded by ATP10A or ATP8A1.
- Pentadecanoate C150 [extracellular space] ⇌ Pentadecanoate C150 [cytosol]. Fatty acid transport via diffusion, no gene assigned.
- Pyridoxamine [extracellular space] ⇌ Pyridoxamine [cytosol]. Pyridoxamine transport via diffusion, no gene assigned.
- H+ [extracellular space] + Pyruvate [extracellular space] ⇌ H+ [cytosol] + Pyruvate [cytosol]. Pyruvate transport in via proton symport, encoded by SLC16A3 or SLC16A7 or SLC16A1.
- Pyridoxine [extracellular space] ⇌ Pyridoxine [cytosol]. Pyridoxine transport via diffusion, no gene assigned.
- Pyridoxal [extracellular space] ⇌ Pyridoxal [cytosol]. Pyridoxal transport via diffusion, no gene assigned.
- Ribitol [cytosol] → Ribitol [extracellular space]. Ribitol transport via passive diffusion, no gene assigned.
- PA6 [golgi apparatus] → PA6 [extracellular space]. S2l2fn2m2masn transport, Golgi to extracellular, no gene assigned.
- Fatty acid retinol [cytosol] → Fatty acid retinol [extracellular space]. Fatty acid retinol efflux, no gene assigned.
- Fatty acid 9-cis-retinol [cytosol] → Fatty acid 9-cis-retinol [extracellular space]. Fatty acid retinol efflux (9-cis), no gene assigned.
- Fatty acid 11-cis-retinol [cytosol] → Fatty acid 11-cis-retinol [extracellular space]. Fatty acid retinol efflux (11-cis), no gene assigned.
- Retinoyl glucuronide [cytosol] → Retinoyl glucuronide [extracellular space]. Retinoyl glucuronide efflux, no gene assigned.
- Retinoate [cytosol] ⇌ Retinoate [extracellular space]. Retinoic acid transport, no gene assigned.
- All-trans-Retinol [extracellular space] → All-trans-Retinol [cytosol]. Retinol transport via faciliated diffusion, no gene assigned.
- ATP [cytosol] + H2O [cytosol] + Riboflavin [extracellular space] → ADP [cytosol] + H+ [cytosol] + Phosphate [cytosol] + Riboflavin [cytosol]. Riboflavin transport (ATP dependent), no gene assigned.
- D-Ribose [extracellular space] ⇌ D-Ribose [cytosol]. D-ribose transport via diffusion, no gene assigned.
- H+ [extracellular space] + D-Ribose [extracellular space] → H+ [cytosol] + D-Ribose [cytosol]. Ribose transport in via proton symporter, no gene assigned.
- 3 Sodium [extracellular space] + Selenate [extracellular space] ⇌ 3 Sodium [cytosol] + Selenate [cytosol]. Selenate transport via sodium symport, encoded by SLC13A1.
- Sarcosine [extracellular space] → Sarcosine [cytosol]. Sarcosine transport (extracellular to cytosol), no gene assigned.
- Sphingosylphosphorylcholine (homo sapiens) [cytosol] ⇌ Sphingosylphosphorylcholine (homo sapiens) [extracellular space]. Sphingosylphosphorylcholine transport (diffusion), no gene assigned.
- Sphinganine 1 phosphate [cytosol] ⇌ Sphinganine 1 phosphate [extracellular space]. Sph1p transport, no gene assigned.
- Sphingosine 1-phosphate [cytosol] ⇌ Sphingosine 1-phosphate [extracellular space]. Sphingosine-1-phosphate transport, no gene assigned.
- 2 Sodium [extracellular space] + Succinate [extracellular space] ⇌ 2 Sodium [cytosol] + Succinate [cytosol]. Succinate transport via sodium symport, encoded by SLC13A2.
- 3 Sodium [extracellular space] + Succinate [extracellular space] ⇌ 3 Sodium [cytosol] + Succinate [cytosol]. Succinate transport via sodium symport, encoded by SLC13A3 or SLC13A3.
- H+ [cytosol] + Thiamin [extracellular space] ⇌ H+ [extracellular space] + Thiamin [cytosol]. Thiamine transport in via proton  antiport, encoded by SLC19A3 or SLC19A2.
- D-Tagatose [extracellular space] → D-Tagatose [cytosol]. D-tagatose uptake via diffusion, no gene assigned.
- 2 Sodium [extracellular space] + Taurine [extracellular space] ⇌ 2 Sodium [cytosol] + Taurine [cytosol]. TAURt4 LPAREN 2 RPAREN r, encoded by SLC6A6.
- Paclitaxel [extracellular space] ⇌ Paclitaxel [cytosol]. Xenobiotic transport, no gene assigned.
- Thiocyanate [cytosol] → Thiocyanate [extracellular space]. Thiocyanate transport via diffusion (cytosol to extracellular), no gene assigned.
- Taurochenodeoxycholate [extracellular space] ⇌ Taurochenodeoxycholate [cytosol]. Bile acid intracellular transport, no gene assigned.
- Tetracosahexaenoic acid, n-3 [extracellular space] ⇌ Tetracosahexaenoic acid, n-3 [cytosol]. Fatty acid transport via diffusion, no gene assigned.
- Tetracosapentaenoic acid, n-3 [extracellular space] ⇌ Tetracosapentaenoic acid, n-3 [cytosol]. Fatty acid transport via diffusion, no gene assigned.
- Tetracosapentaenoic acid, n-6 [extracellular space] ⇌ Tetracosapentaenoic acid, n-6 [cytosol]. Fatty acid transport via diffusion, no gene assigned.
- Stearidonic acid C18:4, n-3 [extracellular space] ⇌ Stearidonic acid C18:4, n-3 [cytosol]. Fatty acid transport via diffusion, no gene assigned.
- Tetracosatetraenoic acid n-6 [extracellular space] ⇌ Tetracosatetraenoic acid n-6 [cytosol]. Fatty acid transport via diffusion, no gene assigned.
- Thromboxane A2 [extracellular space] ⇌ Thromboxane A2 [cytosol]. Thromboxane A2 transport, no gene assigned.
- Sodium [extracellular space] + Thymidine [extracellular space] → Sodium [cytosol] + Thymidine [cytosol]. Thymidine transport in via sodium symport, encoded by SLC28A1 or SLC28A3 or SLC28A1.
- 2 Sodium [extracellular space] + Thymidine [extracellular space] → 2 Sodium [cytosol] + Thymidine [cytosol]. Thymidine transport (1:2 Na/Thymd cotransport), encoded by SLC28A3.
- Tyramine O-sulfate [cytosol] → Tyramine O-sulfate [extracellular space]. Tyramine O-sulfate transport (diffusion), no gene assigned.
- L-Tyrosine [extracellular space] ⇌ L-Tyrosine [cytosol]. L-tyrosine transport, encoded by SLC16A10.
- Sodium [extracellular space] + L-Tyrosine [extracellular space] → Sodium [cytosol] + L-Tyrosine [cytosol]. L-tyrosine transport in via sodium symport, encoded by SLC6A14.
- Thymidine [extracellular space] → Thymidine [cytosol]. Thymd transport, encoded by SLC29A2 or SLC29A1.
- Urate [cytosol] → Urate [extracellular space]. Urate export from cytosol, no gene assigned.
- Uracil [extracellular space] ⇌ Uracil [cytosol]. Uracil transport via facilated diffusion, encoded by SLC29A2.
- Urea [extracellular space] ⇌ Urea [cytosol]. Urea transport via facilitate diffusion, encoded by SLC14A2 or SLC14A1 or SLC5A1 or SLC5A5.
- H2O [extracellular space] + Urea [extracellular space] ⇌ H2O [cytosol] + Urea [cytosol]. Urea, water cotransport, encoded by SLC5A1.
- Thymine [extracellular space] ⇌ Thymine [cytosol]. Thymine reversible transport via facilated diffusion, encoded by SLC29A2.
- Uridine [extracellular space] ⇌ Uridine [cytosol]. Uridine facilated transport in cytosol, encoded by SLC29A2 or SLC29A1.
- Sodium [extracellular space] + Uridine [extracellular space] → Sodium [cytosol] + Uridine [cytosol]. Uridine transport in via sodium symport, encoded by SLC28A2 or SLC28A1 or SLC28A3 or SLC28A1.
- 2 Sodium [extracellular space] + Uridine [extracellular space] → 2 Sodium [cytosol] + Uridine [cytosol]. Uridine transport in via sodium symport (1:2), encoded by SLC28A3.
- Vaccenic acid [extracellular space] ⇌ Vaccenic acid [cytosol]. Fatty acid transport via diffusion, no gene assigned.
- Sodium [extracellular space] + L-Valine [extracellular space] → Sodium [cytosol] + L-Valine [cytosol]. L-valine transport in via sodium symport, encoded by SLC6A14.
- L-Valine [extracellular space] ⇌ L-Valine [cytosol]. L-valine transport via diffusion (extracellular to cytosol), encoded by SLC43A1 or SLC43A2.
- Vitamin D2; ergocalciferol [cytosol] → Vitamin D2; ergocalciferol [extracellular space]. Vitamin D2 release, no gene assigned.
- Omega hydroxy dodecanoate (n-C12:0) [extracellular space] ⇌ Omega hydroxy dodecanoate (n-C12:0) [cytosol]. Xenobiotic transport, no gene assigned.
- Omega hydroxy hexadecanoate (n-C16:0) [extracellular space] ⇌ Omega hydroxy hexadecanoate (n-C16:0) [cytosol]. Xenobiotic transport, no gene assigned.
- W hydroxy testosterone; 19-Hydroxytestosterone [cytosol] ⇌ W hydroxy testosterone; 19-Hydroxytestosterone [extracellular space]. Omega hydroxy testosterone transport, no gene assigned.
- Omega hydroxy tetradecanoate (n-C14:0) [extracellular space] ⇌ Omega hydroxy tetradecanoate (n-C14:0) [cytosol]. Xenobiotic transport, no gene assigned.
- Cholesterol ester (from FULLR2) [extracellular space] ⇌ Cholesterol ester (from FULLR2) [cytosol]. Cholesterol ester transporter, no gene assigned.
- Cholesterol ester [extracellular space] ⇌ Cholesterol ester [cytosol]. Cholesterol ester transporter, no gene assigned.
- 7-alpha,24(S)-Dihydroxycholesterol [cytosol] ⇌ 7-alpha,24(S)-Dihydroxycholesterol [extracellular space]. 24 trihydroxy cholesterol transport, no gene assigned.
- 7-alpha,25-Dihydroxycholesterol [cytosol] ⇌ 7-alpha,25-Dihydroxycholesterol [extracellular space]. 25 trihydroxy cholesterol transport, no gene assigned.
- Xylitol [extracellular space] ⇌ Xylitol [cytosol]. Xylitol transport via passive diffusion, no gene assigned.
- D-Xylose [extracellular space] ⇌ D-Xylose [cytosol]. D xylose reversible transport, encoded by SLC2A3.
- 7-alpha,27-Dihydroxycholesterol [cytosol] ⇌ 7-alpha,27-Dihydroxycholesterol [extracellular space]. 27 trihydroxy cholesterol transport, no gene assigned.
- Gamma-Tocopherol [extracellular space] → Gamma-Tocopherol [cytosol]. Gamma-Tocopherol (Vit. E) transport, no gene assigned.
- Timnodonic acid C20:5, n-3 [extracellular space] ⇌ Timnodonic acid C20:5, n-3 [cytosol]. Fatty acid transport via diffusion, no gene assigned.
- Tolbutamide c [extracellular space] ⇌ Tolbutamide c [cytosol]. Xenobiotic transport, no gene assigned.
- Triiodothyronine sulfate [cytosol] → Triiodothyronine sulfate [extracellular space]. Triiodothyronine sulfate transport (diffusion), no gene assigned.
- L-Tryptophan [extracellular space] ⇌ L-Tryptophan [cytosol]. L-tryptophan transport, encoded by SLC16A10.
- Sodium [extracellular space] + L-Tryptophan [extracellular space] → Sodium [cytosol] + L-Tryptophan [cytosol]. L-tryptophan transport in via sodium symport, encoded by SLC6A14.
- ATP [cytosol] + H2O [cytosol] + Testosterone 3-glucosiduronic acid [cytosol] → ADP [cytosol] + H+ [cytosol] + Phosphate [cytosol] + Testosterone 3-glucosiduronic acid [extracellular space]. Glucuronidated compound transport, encoded by ABCC1.
- Tststerones c [cytosol] ⇌ Tststerones c [extracellular space]. Sulfonated testosterone transport, no gene assigned.
- 3 Sodium [extracellular space] + Thiosulfate [extracellular space] ⇌ 3 Sodium [cytosol] + Thiosulfate [cytosol]. Thiosulfate transport via sodium symport, encoded by SLC13A1.
- 25-Hydroxyvitamin D2 [cytosol] → 25-Hydroxyvitamin D2 [extracellular space]. 25-hydroxyvitamin D2 transport from cytoplasm, no gene assigned.
- 25-Hydroxyvitamin D2 [extracellular space] → 25-Hydroxyvitamin D2 [cytosol]. 25-hydroxyvitamin D2 transport in cytoplasm, no gene assigned.
- 25-Hydroxyvitamin D3 [cytosol] → 25-Hydroxyvitamin D3 [extracellular space]. 25-hydroxyvitamin D3 transport from cytoplasm, no gene assigned.
- 25-Hydroxyvitamin D3 [extracellular space] → 25-Hydroxyvitamin D3 [cytosol]. 25-hydroxyvitamin D3 transport in cytoplasm, no gene assigned.
- 4-Aminobutanoate [extracellular space] + H+ [extracellular space] ⇌ 4-Aminobutanoate [cytosol] + H+ [cytosol]. 4 aminobutyrate reversible transport in via proton symport, encoded by SLC36A1.
- 4-Aminobutanoate [extracellular space] + 2 Sodium [extracellular space] ⇌ 4-Aminobutanoate [cytosol] + 2 Sodium [cytosol]. ABUTt4 LPAREN 2 RPAREN r, encoded by SLC6A11 or SLC6A12 or SLC6A13 or SLC6A1.
- 3 4-Aminobutanoate [cytosol] + ATP [cytosol] + H2O [cytosol] → 3 4-Aminobutanoate [extracellular space] + ADP [cytosol] + H+ [cytosol] + Phosphate [cytosol]. GABA secretion via secretory vesicle (ATP driven), encoded by SLC32A1.
- Adrenic acid [extracellular space] ⇌ Adrenic acid [cytosol]. Fatty acid transport via diffusion, no gene assigned.
- Adrenic acid [cytosol] + Sodium [cytosol] ⇌ Adrenic acid [extracellular space] + Sodium [extracellular space]. Fatty acid electroneutral transport, encoded by SLC27A2 or SLC27A5.
- Arachidonic acid [extracellular space] ⇌ Arachidonic acid [cytosol]. Fatty acid transport via diffusion, no gene assigned.
- Arachidonic acid [cytosol] + Sodium [cytosol] ⇌ Arachidonic acid [extracellular space] + Sodium [extracellular space]. Fatty acid electroneutral transport, encoded by SLC27A5.
- Arachidic acid [extracellular space] ⇌ Arachidic acid [cytosol]. Fatty acid transport via diffusion, no gene assigned.
- Arachidic acid [cytosol] + Sodium [cytosol] ⇌ Arachidic acid [extracellular space] + Sodium [extracellular space]. Fatty acid electroneutral transport, encoded by SLC27A5.
- L-Carnitine [extracellular space] ⇌ L-Carnitine [cytosol]. L carnitine reversible transport, encoded by SLC22A5.
- L-Carnitine [cytosol] + H+ [extracellular space] → L-Carnitine [extracellular space] + H+ [cytosol]. L-carnitine outward transport (H+ antiport), encoded by SLC22A4.
- L-Carnitine [extracellular space] → L-Carnitine [cytosol]. L carnitine reversible transport, encoded by SLC22A4.
- L-Carnitine [extracellular space] + Sodium [extracellular space] → L-Carnitine [cytosol] + Sodium [cytosol]. L-carnitine inward transport by Na+ symport, encoded by SLC22A5.
- Cervonic acid, C22:6 n-3 [extracellular space] ⇌ Cervonic acid, C22:6 n-3 [cytosol]. Fatty acid transport via diffusion, no gene assigned.
- Cervonic acid, C22:6 n-3 [cytosol] + Sodium [cytosol] ⇌ Cervonic acid, C22:6 n-3 [extracellular space] + Sodium [extracellular space]. Fatty acid electroneutral transport, encoded by SLC27A5 or SLC27A2.
- 2 ATP [cytosol] + 3 Dopamine [cytosol] + 2 H2O [cytosol] → 2 ADP [cytosol] + 3 Dopamine [extracellular space] + 2 H+ [cytosol] + 2 Phosphate [cytosol]. Dopamine secretion via secretory vesicle (ATP driven), encoded by SLC18A2 or SLC18A1.
- Dopamine [extracellular space] + 2 Sodium [extracellular space] ⇌ Dopamine [cytosol] + 2 Sodium [cytosol]. DOPAt4 LPAREN 2 RPAREN r, encoded by SLC6A3 or SLC6A2.
- Dopamine [extracellular space] ⇌ Dopamine [cytosol]. Dopamine uniport, encoded by SLC22A2 or SLC22A3 or SLC22A2.
- Hexadecanoate (n-C16:0) [cytosol] + Sodium [cytosol] ⇌ Hexadecanoate (n-C16:0) [extracellular space] + Sodium [extracellular space]. Fatty acid electroneutral transport, encoded by SLC27A4 or SLC27A3 or SLC27A1 or SLC27A1.
- Hexadecanoate (n-C16:0) [extracellular space] ⇌ Hexadecanoate (n-C16:0) [cytosol]. Hexadecanoate  n C160  transport in via uniport, no gene assigned.
- Sodium [cytosol] + Octadecenoate (n-C18:1) [cytosol] ⇌ Sodium [extracellular space] + Octadecenoate (n-C18:1) [extracellular space]. Fatty acid electroneutral transport, encoded by SLC27A1 or SLC27A1.
- Octadecenoate (n-C18:1) [extracellular space] ⇌ Octadecenoate (n-C18:1) [cytosol]. Octadecenoate  n C181  transport in via uniport, no gene assigned.
- Sodium [cytosol] + Octadecanoate (n-C18:0) [cytosol] ⇌ Sodium [extracellular space] + Octadecanoate (n-C18:0) [extracellular space]. Fatty acid electroneutral transport, encoded by SLC27A1 or SLC27A1.
- Octadecanoate (n-C18:0) [extracellular space] ⇌ Octadecanoate (n-C18:0) [cytosol]. Octadecanoate  n C180  transport in via uniport, no gene assigned.
- Lignoceric acid [cytosol] + Sodium [cytosol] ⇌ Lignoceric acid [extracellular space] + Sodium [extracellular space]. Fatty acid electroneutral transport, encoded by SLC27A2 or SLC27A5.
- Lignoceric acid [extracellular space] ⇌ Lignoceric acid [cytosol]. Fatty acid transport via diffusion, no gene assigned.
- Sodium [cytosol] + Nervonic acid [cytosol] ⇌ Sodium [extracellular space] + Nervonic acid [extracellular space]. Fatty acid electroneutral transport, encoded by SLC27A2 or SLC27A5.
- Nervonic acid [extracellular space] ⇌ Nervonic acid [cytosol]. Fatty acid transport via diffusion, no gene assigned.
- 2 ATP [cytosol] + 2 H2O [cytosol] + 3 Histamine extracellular [cytosol] → 2 ADP [cytosol] + 2 H+ [cytosol] + 3 Histamine extracellular [extracellular space] + 2 Phosphate [cytosol]. Histamine secretion via secretory vesicle (ATP driven), encoded by SLC18A1 or SLC18A2.
- Histamine extracellular [extracellular space] ⇌ Histamine extracellular [cytosol]. Histamine uniport, encoded by SLC22A2 or SLC22A2 or SLC22A3.
- L-Leucine [cytosol] + L-Methionine [extracellular space] → L-Leucine [extracellular space] + L-Methionine [cytosol]. Methionine/Leucine exchange (Met in), encoded by SLC7A5 and SLC3A2.
- L-Leucine [extracellular space] + Sodium [extracellular space] → L-Leucine [cytosol] + Sodium [cytosol]. L-leucine transport in via sodium symport, encoded by SLC7A2 or SLC38A4 or SLC7A1 or SLC38A1 or SLC3A2 or SLC7A3 or SLC6A14.
- L-Leucine [extracellular space] ⇌ L-Leucine [cytosol]. L-leucine transport via diffusion, encoded by SLC43A1 or SLC43A2.
- 2 ATP [cytosol] + 2 H2O [cytosol] + 3 Norepinephrine [cytosol] → 2 ADP [cytosol] + 2 H+ [cytosol] + 3 Norepinephrine [extracellular space] + 2 Phosphate [cytosol]. Noradrenaline secretion via secretory vesicle (ATP driven), encoded by SLC18A1 or SLC18A2.
- 2 Sodium [extracellular space] + Norepinephrine [extracellular space] ⇌ 2 Sodium [cytosol] + Norepinephrine [cytosol]. NRPPHRt4 LPAREN 2 RPAREN r, encoded by SLC6A3 or SLC6A2.
- Norepinephrine [extracellular space] ⇌ Norepinephrine [cytosol]. Norepinephrine uniport, encoded by SLC22A2 or SLC22A3 or SLC22A2.
- Calciol; (+)-Vitamin D3 [cytosol] → Calciol; (+)-Vitamin D3 [extracellular space]. Vitamin D3 release, no gene assigned.
- Calciol; (+)-Vitamin D3 [extracellular space] → Calciol; (+)-Vitamin D3 [cytosol]. Vitamin D3 uptake, no gene assigned.